Drug group: Entecavir
KEGG drug group DG00661

Class
* Antiviral
* DG01890  Nucleoside reverse transcriptase inhibitor (NRTI)

Members
* D07896  Entecavir (INN)  <US>
* D04008  Entecavir (USP); Entecavir hydrate (JAN)  <JP/US>

Comment
* ATC code: J05AF10
